Organism: Homo sapiens

Ligands in cell-cell communication lists:
- CRB3 (Protein crumbs homolog 3): listed by NicheNet v2

Receptor: PATJ
Protein name: InaD-like protein